IR and IGF-IR signaling
The Insulin Receptor: A New Target for Cancer Therapy. Roberta Malaguarnera, et al. Front Endocrinol (Lausanne). 2011;2:93. PMC3356071, F2

Schematic diagram of IR and IGF-IR signaling. IR, IGF-IR, and Hybrid receptors (HR) induce the phosphorylation of IRSs proteins after binding to their ligands (insulin and IGFs). Activated IRSs trigger the activation of two intracellular signaling networks: Ras/Raf/Mek/Erk and PI3K pathways. The first one is mainly involved in mediating the mitogenic effect of insulin and IGFs, while the PI3K pathway, via Akt, mediates both metabolic and cell growth responses. The Akt-mediated metabolic effects are induced by the activation of enzymes involved in gluconeogenesis, glucose uptake, protein synthesis, and lipogenesis, whereas the cell growth responses are mainly induced by the mTOR pathway.
